Triclosan
Lepomis macrochirus, Comparative Toxicogenomics Database, MeSH D014260

Triclosan results in increased activity of protein:
- ESR1 (PMID 24689804)
